Target family: M79: Prenyl protease 2
Class: enzyme

Members:
- Ras converting CAAX endopeptidase 1: RCE1 (Ras converting CAAX endopeptidase 1)